P1,P6-bis(5'-adenosyl)hexaphosphate nucleotidohydrolase (AMP-forming)
KEGG reaction R09881

## Equation
P1,P6-Bis(5'-adenosyl)hexaphosphate + H2O <=> Adenosine 5'-pentaphosphate + AMP

## Compounds
  H2O (C00001, H2O)
  AMP (C00020, C10H14N5O7P)
  P1,P6-Bis(5'-adenosyl)hexaphosphate (C20190, C20H30N10O25P6)
  Adenosine 5'-pentaphosphate (C20198, C10H18N5O19P5)

## Substrate-product pairs
  AMP / P1,P6-Bis(5'-adenosyl)hexaphosphate (RC00002)
  P1,P6-Bis(5'-adenosyl)hexaphosphate / Adenosine 5'-pentaphosphate (RC00002)

## Enzymes
  diadenosine hexaphosphate hydrolase (AMP-forming) (EC 3.6.1.60)

## Cross-references
  RHEA: 32050
